Thiopurine S-methylether (cpd02228) in ModelSEED biochemistry

formula C6H6N4S, charge 0, mass 166.0; SMILES CSc1ncnc2[nH]cnc12; InChIKey UIJIQXGRFSPYQW-UHFFFAOYSA-N

Synonyms: 6-(methylsulfanyl)-9H-purine; 6-(methylthio)purine; 6-Methylmercaptopurine; 6-Methylthiopurine; 6-methylmercaptopurine; 6-methylthiopurine

KEGG C16614; MetaCyc CPD-25881; ChEBI 28279

Formed in:
- S-Adenosyl-L-methionine + Thiopurine <=> S-Adenosyl-homocysteine + H+ + Thiopurine S-methylether (rxn02629, EC 2.1.1.67)
Consumed in:
- PRPP + Thiopurine S-methylether <=> PPi + 6-Methylthioinosine-5'-monophosphate (rxn39892)